Receptor: sma-6
Organism: Caenorhabditis elegans
Protein name: Serine/threonine-protein kinase receptor sma-6

Ligands in cell-cell communication lists:
daf-7 (Dauer larva development regulatory growth factor daf-7): listed by Armingol 2022; TGF-B signaling; secreted; GDF11 to BMPRIB; putative based on literature
dbl-1 (Protein dbl-1): listed by Armingol 2022; TGF-B signaling; secreted; BMP5 to BMPRIB; literature supported
tig-2: listed by Armingol 2022; TGF-B signaling; secreted; BMP to BMPRIB; literature supported
tig-3: listed by Armingol 2022; TGF-B signaling; secreted; BMP to BMPRIB; literature supported